# Inosine-5'-monophosphate dehydrogenase 2 (IMPDH2, UniProt P12268)

Organism: Homo sapiens
Cofactors: Potassium
EC: 1.1.1.205
Copies in the complex: 4

## Function
Catalyzes the conversion of inosine 5'-phosphate (IMP) to xanthosine 5'-phosphate (XMP), the first committed and rate-limiting step in the de novo synthesis of guanine nucleotides, and therefore plays an important role in the regulation of cell growth. Could also have a single-stranded nucleic acid-binding activity and could play a role in RNA and/or DNA metabolism. It may also have a role in the development of malignancy and the growth progression of some tumors.